Protoporphyrin-IX biosynthesis in Oryza sativa subsp. japonica (Rice)

Class: Porphyrin-containing compound metabolism

Sub-pathway: 5-aminolevulinate from L-glutamyl-tRNA(Glu)
Step 1 of 2: Glutamyl-tRNA reductase, chloroplastic, gene Os10g0502400, UniProt P0C587, EC 1.2.1.70
  (S)-4-amino-5-oxopentanoate + tRNA(Glu) + NADP(+) = L-glutamyl-tRNA(Glu) + NADPH + H(+) [RHEA:12344]
  Location: Plastid, chloroplast
Step 2 of 2: Glutamate-1-semialdehyde 2,1-aminomutase, chloroplastic, gene GSA (Os08g0532200), UniProt Q6YZE2, EC 5.4.3.8
  (S)-4-amino-5-oxopentanoate = 5-aminolevulinate [RHEA:14265]
  Cofactors: pyridoxal 5'-phosphate
  Location: Plastid, chloroplast

Sub-pathway: coproporphyrinogen-III from 5-aminolevulinate
Step 1 of 4: Delta-aminolevulinic acid dehydratase, chloroplastic, gene HEMB (Os06g0704600), UniProt Q5Z8V9, EC 4.2.1.24
  2 5-aminolevulinate = porphobilinogen + 2 H2O + H(+) [RHEA:24064]
  Cofactors: Mg(2+)
  Location: Plastid, chloroplast
  Function: Catalyzes an early step in the biosynthesis of tetrapyrroles. Binds two molecules of 5-aminolevulinate per subunit, each at a distinct site, and catalyzes their condensation to form porphobilinogen (By similarity).
Step 2 of 4: Porphobilinogen deaminase, chloroplastic, gene HEMC (Os02g0168800), UniProt Q6H6D2, EC 2.5.1.61
  4 porphobilinogen + H2O = hydroxymethylbilane + 4 NH4(+) [RHEA:13185]
  Cofactors: dipyrromethane
  Location: Plastid, chloroplast
Step 3 of 4: Uroporphyrinogen-III synthase, chloroplastic, gene UROS (Os03g0186100), UniProt Q10QR9, EC 4.2.1.75
  hydroxymethylbilane = uroporphyrinogen III + H2O [RHEA:18965]
  Location: Plastid, chloroplast
Step 4 of 4: Uroporphyrinogen decarboxylase 1, chloroplastic, gene Os01g0622300, UniProt Q9AXB0, EC 4.1.1.37
  uroporphyrinogen III + 4 H(+) = coproporphyrinogen III + 4 CO2 [RHEA:19865]
  Location: Plastid, chloroplast
Step 4 of 4: Uroporphyrinogen decarboxylase 2, chloroplastic, gene Os03g0337600, UniProt Q10LR9, EC 4.1.1.37
  uroporphyrinogen III + 4 H(+) = coproporphyrinogen III + 4 CO2 [RHEA:19865]
  Location: Plastid, chloroplast

Sub-pathway: protoporphyrinogen-IX from coproporphyrinogen-III (O2 route)
Step 1 of 1: Oxygen-dependent coproporphyrinogen-III oxidase, chloroplastic, gene CPX (Os04g0610800), UniProt Q7XPL2, EC 1.3.3.3
  coproporphyrinogen III + O2 + 2 H(+) = protoporphyrinogen IX + 2 CO2 + 2 H2O [RHEA:18257]
  Location: Plastid, chloroplast
  Function: Involved in the heme and chlorophyll biosynthesis. Catalyzes the aerobic oxidative decarboxylation of propionate groups of rings A and B of coproporphyrinogen-III to yield the vinyl groups in protoporphyrinogen-IX (By similarity).

Sub-pathway: protoporphyrin-IX from protoporphyrinogen-IX
Step 1 of 1: Protoporphyrinogen oxidase, chloroplastic, gene PPOX1 (Os01g0286600), UniProt Q9AR38, EC 1.3.3.4
  protoporphyrinogen IX + 3 O2 = protoporphyrin IX + 3 H2O2 [RHEA:25576]
  Cofactors: FAD
  Location: Plastid, chloroplast
  Function: Catalyzes the 6-electron oxidation of protoporphyrinogen-IX to form protoporphyrin-IX.
